Curated chemical-gene interactions, Comparative Toxicogenomics Database (part 27 of 72)
Organism: Homo sapiens

- [Air Pollutants results in increased abundance of the compound] which results in increased expression of HSF1 mRNA (PMID 37586242)
- [Air Pollutants results in increased abundance of the compound] which results in increased expression of HSH2D mRNA (PMID 37586242)
- [Air Pollutants results in increased abundance of the compound] which results in decreased expression of HSP90AA1 mRNA (PMID 37586242)
- oxidized-L-alpha-1-palmitoyl-2-arachidonoyl-sn-glycero-3-phosphorylcholine promotes the reaction [the compound affects the expression of HSP90AA1 mRNA] (PMID 17655762)
- the compound promotes the reaction [oxidized-L-alpha-1-palmitoyl-2-arachidonoyl-sn-glycero-3-phosphorylcholine affects the expression of HSP90AA1 mRNA] (PMID 17655762)
- oxidized-L-alpha-1-palmitoyl-2-arachidonoyl-sn-glycero-3-phosphorylcholine promotes the reaction [the compound affects the expression of HSP90AB1 mRNA] (PMID 17655762)
- the compound promotes the reaction [oxidized-L-alpha-1-palmitoyl-2-arachidonoyl-sn-glycero-3-phosphorylcholine affects the expression of HSP90AB1 mRNA] (PMID 17655762)
- [Vehicle Emissions results in increased abundance of the compound] which results in increased expression of HSP90B1 mRNA (PMID 36877189)
- [Air Pollutants results in increased abundance of the compound analog] which results in increased expression of HSPA13 mRNA (PMID 38156290)
- [Air Pollutants results in increased abundance of the compound] which results in decreased expression of HSPA13 mRNA (PMID 37586242)
- [Air Pollutants results in increased abundance of the compound] which results in increased expression of HSPA13 mRNA (PMID 38156290)
- [Air Pollutants results in increased abundance of the compound analog] which results in decreased expression of HSPA1A mRNA (PMID 38156290)
- oxidized-L-alpha-1-palmitoyl-2-arachidonoyl-sn-glycero-3-phosphorylcholine promotes the reaction [the compound affects the expression of HSPA1A mRNA] (PMID 17655762)
- the compound promotes the reaction [oxidized-L-alpha-1-palmitoyl-2-arachidonoyl-sn-glycero-3-phosphorylcholine affects the expression of HSPA1A mRNA] (PMID 17655762)
- [Air Pollutants results in increased abundance of the compound analog] which results in decreased expression of HSPA1B mRNA (PMID 38156290)
- [[Gasoline co-treated with Ethanol] results in increased abundance of [the compound co-treated with Polycyclic Aromatic Hydrocarbons]] which results in decreased expression of HSPA1B mRNA (PMID 29432896)
- [Gasoline results in increased abundance of [the compound co-treated with Polycyclic Aromatic Hydrocarbons]] which results in decreased expression of HSPA1B mRNA (PMID 29432896)
- oxidized-L-alpha-1-palmitoyl-2-arachidonoyl-sn-glycero-3-phosphorylcholine promotes the reaction [the compound affects the expression of HSPA1B mRNA] (PMID 17655762)
- the compound promotes the reaction [oxidized-L-alpha-1-palmitoyl-2-arachidonoyl-sn-glycero-3-phosphorylcholine affects the expression of HSPA1B mRNA] (PMID 17655762)
- [Air Pollutants results in increased abundance of the compound analog] which results in decreased expression of HSPA2 mRNA (PMID 38156290)
- [Air Pollutants results in increased abundance of the compound] which results in decreased expression of HSPA2 mRNA (PMID 37586242, 38156290)
- [Air Pollutants results in increased abundance of the compound] which results in decreased expression of HSPA4L mRNA (PMID 37586242)
- oxidized-L-alpha-1-palmitoyl-2-arachidonoyl-sn-glycero-3-phosphorylcholine promotes the reaction [the compound affects the expression of HSPA4L mRNA] (PMID 17655762)
- the compound promotes the reaction [oxidized-L-alpha-1-palmitoyl-2-arachidonoyl-sn-glycero-3-phosphorylcholine affects the expression of HSPA4L mRNA] (PMID 17655762)
- [Air Pollutants results in increased abundance of [the compound co-treated with Carbon co-treated with Sulfur Dioxide co-treated with Nitrogen Oxides]] which results in increased expression of HSPA5 mRNA (PMID 31268311)
- [Air Pollutants results in increased abundance of [the compound co-treated with Nitrogen Dioxide]] which results in increased expression of HSPA5 mRNA (PMID 35091019)
- [Air Pollutants results in increased abundance of the compound] which results in decreased expression of HSPA5 mRNA (PMID 37586242)
- [Air Pollutants results in increased abundance of the compound] which results in increased expression of HSPA5 mRNA (PMID 24287918, 38156290)
- [Air Pollutants results in increased abundance of the compound] which results in increased expression of HSPA5 protein (PMID 37263574)
- hyperoside inhibits the reaction [the compound results in increased expression of HSPA5 protein] (PMID 38848825)
- [Vitamin B 6 co-treated with Vitamin B 12 co-treated with Folic Acid] inhibits the reaction [[Air Pollutants results in increased abundance of the compound] which results in increased expression of HSPA5 protein] (PMID 37263574)
- [[Gasoline co-treated with 1-Butanol] results in increased abundance of [the compound co-treated with Polycyclic Aromatic Hydrocarbons]] which results in increased expression of HSPA6 mRNA (PMID 29432896)
- [Air Pollutants results in increased abundance of the compound] which results in decreased expression of HSPA7 mRNA (PMID 38200189)
- [Air Pollutants results in increased abundance of the compound] which results in increased expression of HSPA8 mRNA (PMID 32248990)
- [[Gasoline co-treated with isobutyl alcohol] results in increased abundance of [the compound co-treated with Polycyclic Aromatic Hydrocarbons]] which results in decreased expression of HSPA8 mRNA (PMID 29432896)
- [Gasoline results in increased abundance of [the compound co-treated with Polycyclic Aromatic Hydrocarbons]] which results in decreased expression of HSPA8 mRNA (PMID 29432896)
- oxidized-L-alpha-1-palmitoyl-2-arachidonoyl-sn-glycero-3-phosphorylcholine promotes the reaction [the compound affects the expression of HSPA8 mRNA] (PMID 17655762)
- the compound promotes the reaction [oxidized-L-alpha-1-palmitoyl-2-arachidonoyl-sn-glycero-3-phosphorylcholine affects the expression of HSPA8 mRNA] (PMID 17655762)
- [Vehicle Emissions results in increased abundance of the compound] which results in increased expression of HSPA8 mRNA (PMID 36877189)
- [Gasoline results in increased abundance of [the compound co-treated with Polycyclic Aromatic Hydrocarbons]] which results in decreased expression of HSPA8P5 mRNA (PMID 29432896)
- [Air Pollutants results in increased abundance of the compound analog] which results in increased expression of HSPA9 mRNA (PMID 38156290)
- [Air Pollutants results in increased abundance of the compound] which results in increased expression of HSPA9 mRNA (PMID 38156290)
- [Air Pollutants results in increased abundance of the compound analog] which results in decreased expression of HSPB1 mRNA (PMID 38156290)
- [Air Pollutants results in increased abundance of the compound] which results in decreased expression of HSPB1 mRNA (PMID 38156290)
- [Air Pollutants results in increased abundance of the compound] which results in increased expression of HSPB1 mRNA (PMID 37586242)
- [[Gasoline co-treated with 1-Butanol] results in increased abundance of [the compound co-treated with Polycyclic Aromatic Hydrocarbons]] which results in increased expression of HSPB1 mRNA (PMID 29432896)
- [[Gasoline co-treated with isobutyl alcohol] results in increased abundance of [the compound co-treated with Polycyclic Aromatic Hydrocarbons]] which results in increased expression of HSPB1 mRNA (PMID 29432896)
- oxidized-L-alpha-1-palmitoyl-2-arachidonoyl-sn-glycero-3-phosphorylcholine promotes the reaction [the compound affects the expression of HSPB1 mRNA] (PMID 17655762)
- the compound promotes the reaction [oxidized-L-alpha-1-palmitoyl-2-arachidonoyl-sn-glycero-3-phosphorylcholine affects the expression of HSPB1 mRNA] (PMID 17655762)
- [Air Pollutants results in increased abundance of the compound] which results in decreased expression of HSPB11 mRNA (PMID 37586242)
- [Air Pollutants results in increased abundance of the compound] which results in increased expression of HSPB6 mRNA (PMID 37586242, 38156290)
- oxidized-L-alpha-1-palmitoyl-2-arachidonoyl-sn-glycero-3-phosphorylcholine promotes the reaction [the compound affects the expression of HSPD1 mRNA] (PMID 17655762)
- the compound promotes the reaction [oxidized-L-alpha-1-palmitoyl-2-arachidonoyl-sn-glycero-3-phosphorylcholine affects the expression of HSPD1 mRNA] (PMID 17655762)
- [Air Pollutants results in increased abundance of the compound] which results in decreased expression of HSPE1 mRNA (PMID 37586242, 38156290)
- oxidized-L-alpha-1-palmitoyl-2-arachidonoyl-sn-glycero-3-phosphorylcholine promotes the reaction [the compound affects the expression of HSPE1 mRNA] (PMID 17655762)
- the compound promotes the reaction [oxidized-L-alpha-1-palmitoyl-2-arachidonoyl-sn-glycero-3-phosphorylcholine affects the expression of HSPE1 mRNA] (PMID 17655762)
- [Air Pollutants results in increased abundance of the compound analog] which results in decreased expression of HSPG2 mRNA (PMID 38156290)
- [Air Pollutants results in increased abundance of the compound] which results in decreased expression of HSPG2 mRNA (PMID 38156290)
- [Air Pollutants results in increased abundance of the compound] which results in increased expression of HSPG2 mRNA (PMID 37586242)
- [Air Pollutants results in increased abundance of the compound] which results in decreased expression of HSPH1 mRNA (PMID 37586242)
- [Air Pollutants results in increased abundance of the compound] which results in decreased expression of HTATIP2 mRNA (PMID 37586242)
- [Air Pollutants results in increased abundance of the compound] which results in increased expression of HTATIP2 mRNA (PMID 38156290)
- [Air Pollutants results in increased abundance of the compound analog] which results in increased expression of HTR1D mRNA (PMID 38156290)
- [Air Pollutants results in increased abundance of the compound analog] which results in decreased expression of HTRA1 mRNA (PMID 38156290)
- [Air Pollutants results in increased abundance of the compound] which results in decreased expression of HTRA1 mRNA (PMID 38156290)
- [Air Pollutants results in increased abundance of the compound] which results in decreased expression of HTRA2 mRNA (PMID 37586242)
- [Air Pollutants results in increased abundance of the compound analog] which results in increased expression of HTRA3 mRNA (PMID 38156290)
- [Air Pollutants results in increased abundance of the compound] which results in increased expression of HTRA3 mRNA (PMID 38156290)
- [Vehicle Emissions results in increased abundance of the compound] which results in increased expression of HTRA3 mRNA (PMID 38156290)
- [Air Pollutants results in increased abundance of the compound] which results in increased expression of HYAL1 mRNA (PMID 37586242)
- [Air Pollutants results in increased abundance of the compound] which results in decreased expression of HYAL2 mRNA (PMID 38156290)
- [Vehicle Emissions results in increased abundance of the compound] which results in increased expression of HYAL3 mRNA (PMID 36877189)
- [Air Pollutants results in increased abundance of the compound] which results in decreased expression of HYLS1 mRNA (PMID 37586242)
- [Air Pollutants results in increased abundance of the compound] which results in increased expression of HYOU1 mRNA (PMID 38156290)
- [Air Pollutants results in increased abundance of the compound] which results in decreased expression of HYOU1-AS1 mRNA (PMID 38156290)
- [[Gasoline co-treated with 1-Butanol] results in increased abundance of [the compound co-treated with Polycyclic Aromatic Hydrocarbons]] which results in increased expression of HYPK mRNA (PMID 29432896)
- [Gasoline results in increased abundance of [the compound co-treated with Polycyclic Aromatic Hydrocarbons]] which results in increased expression of HYPK mRNA (PMID 29432896)
- [Air Pollutants results in increased abundance of the compound] which results in decreased expression of IAH1 mRNA (PMID 37586242)
- [Air Pollutants results in increased abundance of the compound analog] which results in increased expression of IARS1 mRNA (PMID 38156290)
- [Air Pollutants results in increased abundance of the compound] which results in increased expression of IARS1 mRNA (PMID 38156290)
- [Air Pollutants results in increased abundance of the compound analog] which results in increased expression of ICA1 mRNA (PMID 38156290)
- [Air Pollutants results in increased abundance of the compound] which results in increased expression of ICA1 mRNA (PMID 38156290)
- [[Gasoline co-treated with 1-Butanol] results in increased abundance of [the compound co-treated with Polycyclic Aromatic Hydrocarbons]] which results in decreased expression of ICA1 mRNA (PMID 29432896)
- [Gasoline results in increased abundance of [the compound co-treated with Polycyclic Aromatic Hydrocarbons]] which results in decreased expression of ICA1 mRNA (PMID 29432896)
- [Vehicle Emissions results in increased abundance of the compound] which results in increased expression of ICA1 mRNA (PMID 36877189)
- [Air Pollutants results in increased abundance of the compound analog] which results in increased expression of ICA1L mRNA (PMID 38156290)
- [Air Pollutants results in increased abundance of the compound] which results in increased expression of ICA1L mRNA (PMID 38156290)
- [[Gasoline co-treated with 1-Butanol] results in increased abundance of [the compound co-treated with Polycyclic Aromatic Hydrocarbons]] which results in decreased expression of ICA1L mRNA (PMID 29432896)
- 2-(4-morpholinyl)-8-phenyl-4H-1-benzopyran-4-one inhibits the reaction [the compound results in increased expression of ICAM1 protein] (PMID 25876056, 29329563)
- 3-(4-methylphenylsulfonyl)-2-propenenitrile inhibits the reaction [the compound results in increased expression of ICAM1 protein] (PMID 25876056, 29329563)
- Acetylcysteine inhibits the reaction [the compound results in increased expression of ICAM1 mRNA] (PMID 10792388)
- Acetylcysteine inhibits the reaction [the compound results in increased expression of ICAM1 protein] (PMID 10792388, 25876056, 29329563)
- [Air Pollutants results in increased abundance of the compound analog] which results in increased expression of ICAM1 mRNA (PMID 38156290)
- [Air Pollutants results in increased abundance of the compound] which results in decreased methylation of ICAM1 promoter (PMID 24385016, 27219535)
- [Air Pollutants results in increased abundance of the compound] which results in increased expression of ICAM1 mRNA (PMID 37586242, 38729454)
- Curcumin inhibits the reaction [the compound results in increased expression of ICAM1 protein] (PMID 29244817)
- IL6 protein promotes the reaction [the compound results in increased expression of ICAM1 protein] (PMID 29329563)
- the compound analog inhibits the reaction [Lipopolysaccharides results in increased expression of ICAM1 protein] (PMID 16890772)
- the compound inhibits the reaction [Vehicle Emissions results in increased expression of ICAM1 protein] (PMID 10792388)
- [the compound results in increased abundance of Vanadium] which results in increased expression of ICAM1 protein (PMID 26732377)
- the compound results in increased expression of and results in increased secretion of ICAM1 protein (PMID 23576315)
- prolinedithiocarbamate inhibits the reaction [the compound results in increased expression of ICAM1 mRNA] (PMID 10792388)
- prolinedithiocarbamate inhibits the reaction [the compound results in increased expression of ICAM1 protein] (PMID 10792388)
- RELA protein promotes the reaction [the compound results in increased expression of ICAM1 protein] (PMID 29329563)
- SB 203580 inhibits the reaction [the compound results in increased expression of ICAM1 mRNA] (PMID 10792388)
- setanaxib inhibits the reaction [the compound results in increased expression of ICAM1 protein] (PMID 34708887)
- stattic inhibits the reaction [the compound results in increased expression of ICAM1 protein] (PMID 29329563)
- TLR3 protein affects the reaction [the compound results in increased expression of ICAM1 mRNA] (PMID 35247710)
- U 0126 inhibits the reaction [the compound results in increased expression of ICAM1 protein] (PMID 25876056)
- [Vehicle Emissions results in increased abundance of the compound] which results in increased expression of ICAM1 mRNA (PMID 28013216)
- [Air Pollutants results in increased abundance of the compound] which results in decreased expression of ICAM3 mRNA (PMID 38156290)
- [Air Pollutants results in increased abundance of the compound] which results in increased expression of ICAM5 mRNA (PMID 37586242)
- [Air Pollutants results in increased abundance of the compound] which results in decreased expression of ICE1 mRNA (PMID 37586242)
- [Air Pollutants results in increased abundance of the compound analog] which results in decreased expression of ID1 mRNA (PMID 38156290)
- [Air Pollutants results in increased abundance of the compound] which results in decreased expression of ID1 mRNA (PMID 38156290)
- [[Gasoline co-treated with 1-Butanol] results in increased abundance of [the compound co-treated with Polycyclic Aromatic Hydrocarbons]] which results in increased expression of ID1 mRNA (PMID 29432896)
- [[Gasoline co-treated with Ethanol] results in increased abundance of [the compound co-treated with Polycyclic Aromatic Hydrocarbons]] which results in increased expression of ID1 mRNA (PMID 29432896)
- [Gasoline results in increased abundance of [the compound co-treated with Polycyclic Aromatic Hydrocarbons]] which results in increased expression of ID1 mRNA (PMID 29432896)
- [Vehicle Emissions results in increased abundance of the compound] which results in decreased expression of ID1 mRNA (PMID 38156290)
- [Air Pollutants results in increased abundance of the compound] which results in decreased expression of ID2 mRNA (PMID 37586242, 38156290)
- [Air Pollutants results in increased abundance of the compound analog] which results in decreased expression of ID3 mRNA (PMID 38156290)
- [Air Pollutants results in increased abundance of the compound] which results in decreased expression of ID3 mRNA (PMID 37586242, 38156290)
- [[Gasoline co-treated with Ethanol] results in increased abundance of [the compound co-treated with Polycyclic Aromatic Hydrocarbons]] which results in increased expression of ID3 mRNA (PMID 29432896)
- [Vehicle Emissions results in increased abundance of the compound] which results in decreased expression of ID3 mRNA (PMID 38156290)
- [[Gasoline co-treated with 1-Butanol] results in increased abundance of [the compound co-treated with Polycyclic Aromatic Hydrocarbons]] which results in increased expression of IDH2 mRNA (PMID 29432896)
- [[Gasoline co-treated with Ethanol] results in increased abundance of [the compound co-treated with Polycyclic Aromatic Hydrocarbons]] which results in increased expression of IDH2 mRNA (PMID 29432896)
- [Air Pollutants results in increased abundance of the compound analog] which results in increased expression of IDNK mRNA (PMID 38156290)
- [Air Pollutants results in increased abundance of the compound] which results in increased expression of IDNK mRNA (PMID 38156290)
- [[Gasoline co-treated with Ethanol] results in increased abundance of [the compound co-treated with Polycyclic Aromatic Hydrocarbons]] which results in decreased expression of IDS mRNA (PMID 29432896)
- [Air Pollutants results in increased abundance of the compound] which results in increased expression of IDUA mRNA (PMID 37586242)
- [Air Pollutants results in increased abundance of the compound] which results in increased expression of IER2 mRNA (PMID 38156290)
- [Vehicle Emissions results in increased abundance of the compound] which results in decreased expression of IER2 mRNA (PMID 36877189)
- [Air Pollutants results in increased abundance of the compound analog] which results in increased expression of IER3 mRNA (PMID 38156290)
- [Air Pollutants results in increased abundance of the compound] which results in decreased expression of IER3 mRNA (PMID 37586242)
- [Air Pollutants results in increased abundance of the compound] which results in increased expression of IER3 mRNA (PMID 38156290)
- [[Gasoline co-treated with 1-Butanol] results in increased abundance of [the compound co-treated with Polycyclic Aromatic Hydrocarbons]] which results in increased expression of IER3 mRNA (PMID 29432896)
- [[Gasoline co-treated with Ethanol] results in increased abundance of [the compound co-treated with Polycyclic Aromatic Hydrocarbons]] which results in increased expression of IER3 mRNA (PMID 29432896)
- [Gasoline results in increased abundance of [the compound co-treated with Polycyclic Aromatic Hydrocarbons]] which results in increased expression of IER3 mRNA (PMID 29432896)
- oxidized-L-alpha-1-palmitoyl-2-arachidonoyl-sn-glycero-3-phosphorylcholine promotes the reaction [the compound affects the expression of IER3 mRNA] (PMID 17655762)
- the compound promotes the reaction [oxidized-L-alpha-1-palmitoyl-2-arachidonoyl-sn-glycero-3-phosphorylcholine affects the expression of IER3 mRNA] (PMID 17655762)
- [Vehicle Emissions results in increased abundance of the compound] which results in increased expression of IER3 mRNA (PMID 38156290)
- [Air Pollutants results in increased abundance of the compound] which results in decreased expression of IER3IP1 mRNA (PMID 37586242)
- [Air Pollutants results in increased abundance of the compound] which results in decreased expression of IFFO1 mRNA (PMID 37586242)
- [[Gasoline co-treated with 1-Butanol] results in increased abundance of [the compound co-treated with Polycyclic Aromatic Hydrocarbons]] which results in increased expression of IFFO2 mRNA (PMID 29432896)
- 2-methyl-2H-pyrazole-3-carboxylic acid (2-methyl-4-o-tolylazophenyl)amide inhibits the reaction [the compound results in decreased expression of IFI27 mRNA] (PMID 28655636)
- [Air Pollutants results in increased abundance of the compound analog] which results in decreased expression of IFI27 mRNA (PMID 38156290)
- [Air Pollutants results in increased abundance of the compound] which results in decreased expression of IFI27 mRNA (PMID 38156290)
- [Vehicle Emissions results in increased abundance of the compound] which results in increased expression of IFI27 mRNA (PMID 36877189)
- [Air Pollutants results in increased abundance of the compound] which results in decreased expression of IFI27L2 mRNA (PMID 38156290)
- [Air Pollutants results in increased abundance of the compound] which results in decreased expression of IFI44 mRNA (PMID 38156290)
- 2-methyl-2H-pyrazole-3-carboxylic acid (2-methyl-4-o-tolylazophenyl)amide inhibits the reaction [the compound results in decreased expression of IFI44L mRNA] (PMID 28655636)
- [Air Pollutants results in increased abundance of the compound analog] which results in decreased expression of IFI44L mRNA (PMID 38156290)
- [Air Pollutants results in increased abundance of the compound] which results in decreased expression of IFI44L mRNA (PMID 38156290)
- [Air Pollutants results in increased abundance of the compound analog] which results in decreased expression of IFI6 mRNA (PMID 38156290)
- [Air Pollutants results in increased abundance of the compound] which results in decreased expression of IFI6 mRNA (PMID 38156290)
- [[Gasoline co-treated with 1-Butanol] results in increased abundance of [the compound co-treated with Polycyclic Aromatic Hydrocarbons]] which results in decreased expression of IFI6 mRNA (PMID 29432896)
- [Air Pollutants results in increased abundance of the compound analog] which results in decreased expression of IFIT1 mRNA (PMID 38156290)
- [Air Pollutants results in increased abundance of the compound] which results in decreased expression of IFIT1 mRNA (PMID 37586242, 38156290)
- [[Gasoline co-treated with 1-Butanol] results in increased abundance of [the compound co-treated with Polycyclic Aromatic Hydrocarbons]] which results in decreased expression of IFIT1 mRNA (PMID 29432896)
- [Gasoline results in increased abundance of [the compound co-treated with Polycyclic Aromatic Hydrocarbons]] which results in decreased expression of IFIT1 mRNA (PMID 29432896)
- [Air Pollutants results in increased abundance of the compound analog] which results in increased expression of IFIT2 mRNA (PMID 38156290)
- [Air Pollutants results in increased abundance of the compound] which results in decreased expression of IFIT2 mRNA (PMID 38156290)
- [Air Pollutants results in increased abundance of the compound] which results in decreased expression of IFIT3 mRNA (PMID 37586242, 38156290)
- [Air Pollutants results in increased abundance of the compound] which results in decreased expression of IFIT5 mRNA (PMID 37586242)
- [Air Pollutants results in increased abundance of the compound analog] which results in decreased expression of IFITM1 mRNA (PMID 38156290)
- [Air Pollutants results in increased abundance of the compound] which results in decreased expression of IFITM1 mRNA (PMID 38156290)
- [Air Pollutants results in increased abundance of the compound analog] which results in decreased expression of IFITM2 mRNA (PMID 38156290)
- [Air Pollutants results in increased abundance of the compound] which results in decreased expression of IFITM2 mRNA (PMID 38156290, 38200189)
- [Air Pollutants results in increased abundance of the compound analog] which results in decreased expression of IFITM3 mRNA (PMID 38156290)
- [Air Pollutants results in increased abundance of the compound] which results in decreased expression of IFITM3 mRNA (PMID 38156290, 38200189)
- oxidized-L-alpha-1-palmitoyl-2-arachidonoyl-sn-glycero-3-phosphorylcholine promotes the reaction [the compound affects the expression of IFITM3 mRNA] (PMID 17655762)
- the compound promotes the reaction [oxidized-L-alpha-1-palmitoyl-2-arachidonoyl-sn-glycero-3-phosphorylcholine affects the expression of IFITM3 mRNA] (PMID 17655762)
- [Air Pollutants results in increased abundance of the compound] which results in decreased expression of IFNA17 mRNA (PMID 37586242)
- Acetylcysteine inhibits the reaction [the compound results in increased secretion of IFNG protein] (PMID 32620109)
- [[Air Pollutants results in increased abundance of the compound] co-treated with [TNF protein co-treated with IFNG protein]] results in increased secretion of IL6 protein (PMID 32487172)
- [Air Pollutants results in increased abundance of the compound] which affects the methylation of IFNG gene (PMID 33603036)
- [Lipopolysaccharides co-treated with the compound] results in decreased expression of IFNG protein (PMID 22345648)
- the compound analog results in decreased secretion of and results in decreased expression of IFNG protein (PMID 19159656)
- [the compound co-treated with Amb a I protein, Ambrosia artemisiifolia] results in decreased expression of IFNG mRNA (PMID 9036991)
- [the compound co-treated with Lipopolysaccharides co-treated with IFNG protein] results in increased expression of TNF protein (PMID 27224998)
- [the compound results in increased methylation of IFNG promoter] which results in decreased expression of IFNG mRNA (PMID 29871060, 29871060)
- [Air Pollutants results in increased abundance of the compound] which results in decreased expression of IFNGR2 mRNA (PMID 37586242)
- [Vehicle Emissions results in increased abundance of the compound] which results in decreased expression of IFNGR2 mRNA (PMID 36877189)
- [Air Pollutants results in increased abundance of the compound analog] which results in increased expression of IFRD1 mRNA (PMID 38156290)
- [Air Pollutants results in increased abundance of the compound] which results in decreased expression of IFRD1 mRNA (PMID 37586242)
- [Air Pollutants results in increased abundance of the compound] which results in increased expression of IFRD1 mRNA (PMID 38156290)
- [Gasoline results in increased abundance of [the compound co-treated with Polycyclic Aromatic Hydrocarbons]] which results in increased expression of IFRD1 mRNA (PMID 29432896)
- [Air Pollutants results in increased abundance of the compound] which results in decreased expression of IFRD2 mRNA (PMID 37586242)
- 2-methyl-2H-pyrazole-3-carboxylic acid (2-methyl-4-o-tolylazophenyl)amide inhibits the reaction [the compound results in increased expression of IFT122 mRNA] (PMID 28655636)
- [Air Pollutants results in increased abundance of the compound] which results in decreased expression of IFT122 mRNA (PMID 38156290)
- [Vehicle Emissions results in increased abundance of the compound] which affects the expression of IFT172 mRNA (PMID 36877189)
- [Air Pollutants results in increased abundance of the compound] which results in decreased expression of IFT20 mRNA (PMID 37586242)
- [Vehicle Emissions results in increased abundance of the compound] which results in increased expression of IFT22 mRNA (PMID 36877189)
- 2-methyl-2H-pyrazole-3-carboxylic acid (2-methyl-4-o-tolylazophenyl)amide inhibits the reaction [the compound results in increased expression of IFT27 mRNA] (PMID 28655636)
- [Air Pollutants results in increased abundance of the compound] which results in decreased expression of IFT52 mRNA (PMID 37586242)
- [Air Pollutants results in increased abundance of the compound] which results in decreased expression of IFT80 mRNA (PMID 37586242)
- 2-methyl-2H-pyrazole-3-carboxylic acid (2-methyl-4-o-tolylazophenyl)amide inhibits the reaction [the compound results in increased expression of IFTAP mRNA] (PMID 28655636)
- [Air Pollutants results in increased abundance of the compound] which results in decreased expression of IFTAP mRNA (PMID 37586242)
- [Air Pollutants results in increased abundance of the compound] which results in decreased expression of IGDCC4 mRNA (PMID 37586242)

Compound: Particulate Matter (MeSH D052638)
